MsbA transporter complex
Organism: Escherichia coli K-12
Complex Portal accession: CPX-2116
Also called: Lipid A export ATP-binding/permease complex MsbA; ABC lipid flippase MsbA complex
Assembly: Homodimer

Member of the ATP-binding cassette (ABC) transporter proteins that facilitates the export of lipid A and lipopolysaccheride (LPS) across the plasma membrane, flipping LPS synthesized in the cytoplasmic leaflet of the inner membrane to the periplasmic leaflet Couples substrate transport to a transmembrane electrochemical proton gradient in addition to hydrolysis of ATP at the nicleotide-binding domains. The MabA dimer is also capable of transporting a wide spectrum of drugs through the plasma membrane.

Properties: Each chain of the homodimer contains two domains, both of which dimerize: the transmembrane domains (TMD) form a pore in the plasma membrane and the cytoplasmic ATP-binding domain (NBD) is responsible for energy generation. Nucleotide-free mbsA has a flexible hinge formed by two extracellular loops which allows the nucleotide-binding domains to disassociate while the ATP-binding half sites remain facing each other. ATP binding causes a packing rearrangement of the transmembrane helices and changes the accessibility of the transporter from cytoplasmic (inward) facing to extracellular (outward) facing. The inward and outward openings are mediated by two different sets of transmembrane helix interactions.

Gene Ontology: lipopolysaccharide transport (GO:0015920); ATP binding (GO:0005524); lipopolysaccharide floppase activity (GO:0015437); lipid binding (GO:0008289); ATPase-coupled lipid transmembrane transporter activity (GO:0034040); lipid transport (GO:0006869); MsbA transporter complex (GO:1990199)

Components:
- msbA (ATP-dependent lipid A-core flippase, UniProt P60752), 2 copies

EC: 7.5.2.6
PDB structures: 3b5w, 6UZ2, 6UZL
EMDB maps: EMD-20950, EMD-20962
Evidence: physical interaction evidence used in manual assertion (ECO:0000353); intact:EBI-15671289
References: PMID 32125274, PMID 18344567, PMID 18024585